ydbN
Bacillus subtilis 168, DBTBS 4.1

Genes
Genes Synonyms Direction Genome position Function COG ID
ydbN
- 506322..506501

 

Operon evidence: Northern blotting (0.2 kb transcript); upstream and downstream gene are on the opposite strand
Reference: Baichoo N, et al. (2002), Reents H, et al. (2006), Genbank AB001488

Promoters

Binding factor Regulation Location Absolute position Binding seq.(cis-element) Experimental evidence
Fur Negative ND 506627..506676 TACTGAAGTTAATTGATAATGATTATCAATATCGTTTGATTGGAGGTTGG Baichoo N, et al. (2002): FT

Terminator

Terminator sequence Absolute position Position from stop codon Free energy [kcal/mol] Downstream of
AAAAAGAGCCGGTAAGGCTCTTTTTTTTATGACTC
     >>>>>     <<<<<
506304..506318
4..18
-10.1
ydbN
